CTP biosynthesis via de novo pathway in Ruthia magnifica subsp. Calyptogena magnifica

Class: Pyrimidine metabolism

Sub-pathway: UDP from UMP (UMPK route)
Step 1 of 1: Uridylate kinase, gene pyrH (Rmag_0262), UniProt A1AVT7, EC 2.7.4.22
  UMP + ATP = UDP + ADP [RHEA:24400]
  Regulation: Inhibited by UTP.
  Location: Cytoplasm
  Evidence for the pathway: by sequence model
